Schematic diagram of sEVs DNAJB8 based signaling pathway in CRC L-OHP resistance
DNAJB8 in small extracellular vesicles promotes Oxaliplatin resistance through TP53/MDR1 pathway in colon cancer. Zheng Wang, et al. Cell Death Dis. 2022 Feb;13(2):151. PMC8844036, F8

In parental cells, sEV-mediated transfer of DNAJB8 derived from L-OHP resistant COAD cells promoted L-OHP resistance by binding and inhibiting ubiquitination of TP53, leading to the increased expression of P-gP and upregulation of the L-OHP efflux.

Candidate Homo sapiens genes, from OCR of the figure and alias matching: TP53, DNAJB8, PGP
